Pathway: thiamine diphosphate biosynthesis
Organism: Cytophaga hutchinsonii (strain ATCC 33406 / DSM 1761 / CIP 103989 / NBRC 15051 / NCIMB 9469 / D465)

Class: Cofactor biosynthesis

Member: Thiazole synthase, gene thiG (CHU_0243), UniProt Q11YI1, EC 2.8.1.10
  [ThiS sulfur-carrier protein]-C-terminal-Gly-aminoethanethioate + 2-iminoacetate + 1-deoxy-D-xylulose 5-phosphate = [ThiS sulfur-carrier protein]-C-terminal Gly-Gly + 2-[(2R,5Z)-2-carboxy-4-methylthiazol-5(2H)-ylidene]ethyl phosphate + 2 H2O + H(+) [RHEA:26297]
  Location: Cytoplasm
  Evidence for the pathway: by sequence model
